Cyanoamino acid metabolism

ModelSEED model template for mycobacteria. Each reaction is followed by the functional roles that bring it into a model.

NADPH + O2 + L-Tyrosine <=> H2O + NADP + N-Hydroxy-L-tyrosine (rxn00523; conditional)
NADPH + O2 + H+ + N-Hydroxy-L-tyrosine <=> H2O + NADP + N,N-Dihydroxy-L-tyrosine (rxn03082; conditional)
H+ + N,N-Dihydroxy-L-tyrosine <=> H2O + CO2 + (Z)-4-Hydroxyphenylacetaldehyde-oxime (rxn04971; conditional)
NADPH + O2 + H+ + (Z)-4-Hydroxyphenylacetaldehyde-oxime <=> 2 H2O + NADP + (S)-4-Hydroxymandelonitrile (rxn03993; conditional)
(S)-4-Hydroxymandelonitrile <=> HCN + p-Hydroxybenzaldehyde (rxn01935; conditional)
  requires: hydroxymandelonitrile lyase (EC 4.1.2.11)
Formamide <=> H2O + HCN (rxn01023; conditional)
L-Asparagine <=> H2O + L-3-Cyanoalanine (rxn00937; conditional)
2 H2O + L-3-Cyanoalanine <=> NH3 + L-Aspartate (rxn00343; conditional)
Acetone cyanhydrin <=> HCN + Acetone (rxn01131; conditional)
  requires: aliphatic (R)-hydroxynitrile lyase (EC 4.1.2.46)
NH3 + Acetaldehyde + HCN <=> H2O + H+ + alpha-Aminopropiononitrile (rxn01024; gapfilling)
2 H2O + H+ + alpha-Aminopropiononitrile <=> NH3 + L-Alanine (rxn09519; gapfilling)
H2O + (R)-Prunasin <=> D-Glucose + Mandelonitrile (rxn01860; conditional)
Mandelonitrile <=> HCN + Benzaldehyde (rxn01296; conditional)
NH3 + HCN + 4-Oxobutanoate <=> H2O + H+ + 4-Amino-4-cyanobutanoic acid (rxn01206; gapfilling)
2 H2O + H+ + 4-Amino-4-cyanobutanoic acid <=> NH3 + L-Glutamate (rxn01377; conditional)
L-Glutamate + L-3-Cyanoalanine <=> H2O + gamma-Glutamyl-beta-cyanoalanine (rxn02791; conditional)
  requires: Gamma-glutamyltranspeptidase (EC 2.3.2.2)
2 H2O + H+ + alpha-Aminopropiononitrile <=> NH3 + Alanine (rxn02525; conditional)
2 H2O + H+ + alpha-Aminopropiononitrile <=> NH3 + D-Alanine (rxn15410; gapfilling)
(Z)-Phenylacetaldehyde oxime <=> H2O + Benzyl cyanide (rxn07454; conditional)
2 H2O + H+ + 4-Amino-4-cyanobutanoic acid <=> NH3 + D-Glutamate (rxn15274; gapfilling)
H2O + (R)-Prunasin => beta-D-Glucose + Mandelonitrile (rxn15342; gapfilling)
H2O + (R)-Amygdalin => beta-D-Glucose + (R)-Prunasin (rxn15386; gapfilling)
D-Glucose + (R)-Prunasin <=> H2O + (R)-Amygdalin (rxn02139; conditional)
H2O + (R)-Amygdalin => (R)-Prunasin + alpha-D-Glucose (rxn15387; gapfilling)
H2O + (R)-Prunasin => Mandelonitrile + alpha-D-Glucose (rxn15343; gapfilling)
NADPH + O2 + L-Phenylalanine => H2O + NADP + N-Hydroxy-L-phenylalanine (rxn16423; gapfilling)
NADPH + O2 + H+ + N-Hydroxy-L-phenylalanine => H2O + NADP + N,N-Dihydroxy-L-phenylalanine (rxn16424; gapfilling)
H+ + N,N-Dihydroxy-L-phenylalanine => H2O + CO2 + (E)-Phenylacetaldoxime (rxn16425; gapfilling)
NADPH + O2 + L-Valine => H2O + NADP + N-hydroxy-L-valine (rxn24036; gapfilling)
NADPH + O2 + H+ + N-hydroxy-L-valine => H2O + NADP + N,N-dihydroxy-L-valine (rxn24038; gapfilling)
H+ + N,N-dihydroxy-L-valine => H2O + CO2 + Isobutyraldehyde oxime (rxn24040; gapfilling)
Isobutyraldehyde oxime <=> (Z)-2-methylpropanal-oxime (rxn24042; gapfilling)
NADPH + O2 + L-Isoleucine => H2O + NADP + 2-(hydroxyamino)-3-methylpentanoate (rxn25721; gapfilling)
NADPH + O2 + H+ + 2-(hydroxyamino)-3-methylpentanoate => H2O + NADP + N,N-dihydroxy-L-isoleucine (rxn25725; gapfilling)
L-Cysteine + HCN <=> H+ + H2S + L-3-Cyanoalanine (rxn02516; conditional)
H+ + L-3-Cyanoalanine <=> CO2 + 3-Aminopropiononitrile (rxn04465; conditional)
L-Glutamate + 3-Aminopropiononitrile <=> H2O + gamma-Glutamyl-3-aminopropiononitrile (rxn14123; conditional)
(2R)-2-Hydroxy-2-methylbutanenitrile <=> HCN + MEK (rxn16199; gapfilling)